One subsystem of Torres2019 - Contextualized P. pastoris GSMM under glucose growth and various oxygenation levels (BioModels MODEL1910040001), a genome-scale metabolic model of Komagataella pastoris: 36 reactions and 14 genes.

1. inositol-1,4,5-triphosphate 6-kinase, nucleus, EC 2.7.1.151
   ATP + 1D-myo-Inositol 1,4,5-trisphosphate => ADP + H+ + 1D-myo-Inositol 1,4,5,6-tetrakisphosphate  (nucleus)
   Genes: COBRAProtein228 [PAS_chr1-4_0293]

2. inositol-1,4,5,6- tetrakisphosphate 3-kinase, nucleus, EC 2.7.1.151
   ATP + 1D-myo-Inositol 1,4,5,6-tetrakisphosphate => ADP + H+ + 1D-myo-Inositol 1,3,4,5,6-pentakisphosphate  (nucleus)
   Genes: COBRAProtein228 [PAS_chr1-4_0293]

3. inositol-1,3,4,5,6-pentakisphosphate 2-kinase, nuclear
   ATP + 1D-myo-Inositol 1,3,4,5,6-pentakisphosphate => ADP + H+ + myo-Inositol hexakisphosphate  (nucleus)
   Genes: COBRAProtein295 [PAS_chr3_0630]

4. inositol-1,4,5-trisphosphate 3-kinase, nucleus, EC 2.7.1.127
   ATP + 1D-myo-Inositol 1,4,5-trisphosphate => ADP + H+ + 1D-myo-Inositol 1,3,4,5-tetrakisphosphate  (nucleus)
   Genes: COBRAProtein228 [PAS_chr1-4_0293]

5. 1-phosphatidylinositol-3,5-bisphosphate 5-phosphatase, yeast-specific
   H2O + 1-Phosphatidyl-1D-myo-inositol 3,5-bisphosphate => Phosphate + 1-Phosphatidyl-1D-myo-inositol 3-phosphate  (cytosol)
   Genes: COBRAProtein77 [PAS_chr1-4_0617] or COBRAProtein78 [PAS_chr2-1_0178]

6. phosphatidylinositol-3-phosphate 4-kinase, yeast-specific
   ATP + 1-Phosphatidyl-1D-myo-inositol 3-phosphate => H+ + ADP + phosphatidyl-1D-myo-inositol 3,4-bisphosphate, yeast-specific  (cytosol)

7. 1-phosphatidylinositol-3,5-bisphosphate 5-phosphatase, yeast-specific
   H2O + phosphatidyl-1D-myo-inositol 3,4-bisphosphate, yeast-specific => Phosphate + 1-Phosphatidyl-1D-myo-inositol 3-phosphate  (cytosol)
   Genes: COBRAProtein77 [PAS_chr1-4_0617] or COBRAProtein78 [PAS_chr2-1_0178]

8. inositol-1,3-bisphosphate 3-phosphatase, EC 3.1.3.64
   H2O + 1-Phosphatidyl-1D-myo-inositol 3-phosphate => Phosphate + phosphatidyl-1D-myo-inositol, yeast-specific  (cytosol)
   Genes: COBRAProtein427 [PAS_chr3_0354]

9. phosphatidylinositol N-acetylglucosaminyltransferase, EC 2.4.1.198
   UDP-N-acetyl-D-glucosamine + phosphatidyl-1D-myo-inositol, yeast-specific <=> H+ + UDP + N-Acetyl-D-glucosaminylphosphatidylinositol  (cytosol)
   Genes: COBRAProtein481 [PAS_chr2-1_0303] or COBRAProtein480 [PAS_chr1-4_0470]

10. phosphatidylinositol phospholipase C, EC 4.6.1.13
   H2O + phosphatidyl-1D-myo-inositol, yeast-specific => H+ + 1D-myo-Inositol 1-phosphate + 1,2-Diacylglycerol, yeast-specific  (cytosol)
   Genes: COBRAProtein482 [PAS_chr4_0907]

11. phosphatidylinositol 4-kinase, nuclear, yeast-specifc
   ATP + phosphatidyl-1D-myo-inositol, yeast-specific => ADP + H+ + 1-Phosphatidyl-1D-myo-inositol 4-phosphate  (nucleus)
   Genes: COBRAProtein296 [PAS_chr1-4_0380]

12. phosphatidylinositol-4-phosphate 4-phosphatase, EC 3.1.3.36
   H2O + 1-Phosphatidyl-1D-myo-inositol 4-phosphate => Phosphate + phosphatidyl-1D-myo-inositol, yeast-specific  (cytosol)
   Genes: COBRAProtein77 [PAS_chr1-4_0617]

13. 1D-myo-inositol-3-phosphate lyase (isomerizing), EC 5.5.1.4
   alpha-D-Glucose 6-phosphate => 1D-myo-Inositol 3-phosphate  (cytosol)
   Genes: COBRAProtein548 [PAS_chr2-2_0113]

14. myo-inositol 3-phosphatase, EC 3.1.3.25
   H2O + 1D-myo-Inositol 3-phosphate => Phosphate + myo-Inositol  (cytosol)
   Genes: COBRAProtein429 [PAS_chr4_0730]

15. ATP:myo-inositol 1-phosphotransferase, EC 2.7.1.64
   ATP + myo-Inositol => H+ + ADP + 1D-myo-Inositol 1-phosphate  (cytosol)

16. 1-diphosphoinositol-2,3,4,5,6-pentakisphosphate diphosphohydrolase
   H2O + 1-diphosinositol pentakisphosphate => 2 H+ + Phosphate + myo-Inositol hexakisphosphate  (cytosol)
   Genes: COBRAProtein79 [PAS_chr1-1_0005]

17. 1-diphosphoinositol-2,3,4,5,6-pentakisphosphate synthase
   H+ + ATP + myo-Inositol hexakisphosphate => ADP + 1-diphosinositol pentakisphosphate  (cytosol)
   Genes: COBRAProtein79 [PAS_chr1-1_0005]

18. 1-diphosphoinositol-2,3,4,5,6-pentakisphosphate kinase (1,5-bis(diphospho)inositol-2,3,4,6-tetrakisphosphate forming)
   ATP + 1-diphosinositol pentakisphosphate => ADP + 1,5-bis(diphospho)-1D-myo-inositol 2,3,4,6-tetrakisphosphate  (cytosol)
   Genes: COBRAProtein79 [PAS_chr1-1_0005]

19. 1,5-bis(diphospho)inositol-2,3,4,6-tetrakisphosphate hydrolase to 1-diphosphoinositol-2,3,4,5,6-pentakisphosphate
   H2O + 1,5-bis(diphospho)-1D-myo-inositol 2,3,4,6-tetrakisphosphate => H+ + Phosphate + 1-diphosinositol pentakisphosphate  (cytosol)
   Genes: COBRAProtein79 [PAS_chr1-1_0005]

20. 1,5-bis(diphospho)inositol-2,3,4,6-tetrakisphosphate hydrolase (5-diphosphoinositol-1,2,3,4,6-pentakisphosphate forming)
   H2O + 1,5-bis(diphospho)-1D-myo-inositol 2,3,4,6-tetrakisphosphate => H+ + Phosphate + 5-Diphosphoinositol pentakisphosphate  (cytosol)
   Genes: COBRAProtein79 [PAS_chr1-1_0005]

21. 5-diphosphoinositol-1,2,3,4,6-pentakisphosphate kinase (1,5-bis(diphospho)inositol-2,3,4,6-tetrakisphosphate forming)
   ATP + 5-Diphosphoinositol pentakisphosphate => ADP + 1,5-bis(diphospho)-1D-myo-inositol 2,3,4,6-tetrakisphosphate  (cytosol)
   Genes: COBRAProtein79 [PAS_chr1-1_0005]

22. 5-diphosphoinositol-1,2,3,4,6-pentakisphosphate kinase (3,5-bis(diphospho)inositol-1,2,4,6-tetrakisphosphate forming)
   ATP + 5-Diphosphoinositol pentakisphosphate => ADP + 3,5-bisdiphosphoinositol-1D-myo-inositol 2,3,4,6-tetrakisphosphate  (cytosol)
   Genes: COBRAProtein79 [PAS_chr1-1_0005]

23. 3,5-bis(diphospho)inositol-1,2,4,6-tetrakisphosphate hydrolase (3-diphosphoinositol-1,2,4,5,6-pentakisphosphate forming)
   H2O + 3,5-bisdiphosphoinositol-1D-myo-inositol 2,3,4,6-tetrakisphosphate => H+ + Phosphate + 5-diphospho-1D-myo-inositol pentakisphosphate  (cytosol)
   Genes: COBRAProtein79 [PAS_chr1-1_0005]

24. 3-diphosphoinositol-2,3,4,5,6-pentakisphosphate diphosphohydrolase
   H2O + 5-diphospho-1D-myo-inositol pentakisphosphate => 2 H+ + Phosphate + myo-Inositol hexakisphosphate  (cytosol)
   Genes: COBRAProtein79 [PAS_chr1-1_0005]

25. 3-diphosphoinositol-2,3,4,5,6-pentakisphosphate synthase
   H+ + ATP + myo-Inositol hexakisphosphate => ADP + 5-diphospho-1D-myo-inositol pentakisphosphate  (cytosol)
   Genes: COBRAProtein79 [PAS_chr1-1_0005]

26. 3-diphosphoinositol-1,2,4,5,6-pentakisphosphate kinase (3,5-bis(diphospho)inositol-1,2,4,6-tetrakisphosphate forming)
   ATP + 5-diphospho-1D-myo-inositol pentakisphosphate => ADP + 3,5-bisdiphosphoinositol-1D-myo-inositol 2,3,4,6-tetrakisphosphate  (cytosol)
   Genes: COBRAProtein79 [PAS_chr1-1_0005]

27. 3,5-bis(diphospho)inositol-1,2,4,6-tetrakisphosphate hydrolase (5-diphosphoinositol-1,2,3,4,6-pentakisphosphate forming)
   H2O + 3,5-bisdiphosphoinositol-1D-myo-inositol 2,3,4,6-tetrakisphosphate => H+ + Phosphate + 5-Diphosphoinositol pentakisphosphate  (cytosol)
   Genes: COBRAProtein79 [PAS_chr1-1_0005]

28. 5-diphosphoinositol-1,2,3,4,6-pentakisphosphate diphosphohydrolase, EC 3.6.1.52
   H2O + 5-Diphosphoinositol pentakisphosphate => 2 H+ + Phosphate + myo-Inositol hexakisphosphate  (cytosol)
   Genes: COBRAProtein248 [PAS_chr3_0281]

29. 5-diphosphoinositol-1,2,3,4,6-pentakisphosphate synthase, EC 2.7.4.21
   H+ + ATP + myo-Inositol hexakisphosphate => ADP + 5-Diphosphoinositol pentakisphosphate  (cytosol)
   Genes: COBRAProtein228 [PAS_chr1-4_0293]

30. diphosphoinositol-1,3,4,6-tetrakisphosphate diphosphohydrolase
   H2O + Diphosphoinositol tetrakisphosphate => H+ + Phosphate + 1D-myo-Inositol 1,3,4,5,6-pentakisphosphate  (cytosol)
   Genes: COBRAProtein248 [PAS_chr3_0281]

31. diphosphoinositol-1,3,4,6-tetrakisphosphate synthase
   ATP + 1D-myo-Inositol 1,3,4,5,6-pentakisphosphate => ADP + Diphosphoinositol tetrakisphosphate  (cytosol)
   Genes: COBRAProtein228 [PAS_chr1-4_0293]

32. ATP:1D-myo-inositol-1,4,5-trisphosphate 6-phosphotransferase, EC 2.7.1.151
   ATP + 1D-myo-Inositol 1,4,5-trisphosphate => H+ + ADP + 1D-myo-Inositol 1,4,5,6-tetrakisphosphate  (cytosol)
   Genes: COBRAProtein228 [PAS_chr1-4_0293]

33. 1D-myo-Inositol 1,4,5,6-tetrakisphosphate, EC 3.1.3.62
   H2O + 1D-myo-Inositol 1,4,5,6-tetrakisphosphate => Phosphate + 1D-myo-Inositol 1,4,5-trisphosphate  (cytosol)
   Genes: COBRAProtein77 [PAS_chr1-4_0617]

34. inositol-1,4,5-trisphosphate 5-phosphatase, EC 3.1.3.56
   H2O + 1D-myo-Inositol 1,4,5-trisphosphate => Phosphate + 1D-myo-Inositol 1,4-bisphosphate  (cytosol)
   Genes: COBRAProtein78 [PAS_chr2-1_0178] or COBRAProtein78 [PAS_chr2-1_0178] or COBRAProtein428 [PAS_chr2-1_0424] or COBRAProtein248 [PAS_chr3_0281]

35. inositol-1,4-bisphosphate 1-phosphatase, EC 3.1.3.57
   H2O + 1D-myo-Inositol 1,4-bisphosphate => Phosphate + myo-Inositol 4-phosphate  (cytosol)
   Genes: COBRAProtein78 [PAS_chr2-1_0178] or COBRAProtein78 [PAS_chr2-1_0178] or COBRAProtein428 [PAS_chr2-1_0424] or COBRAProtein248 [PAS_chr3_0281]

36. myo-inositol 4-phosphatase, EC 3.1.3.25
   H2O + myo-Inositol 4-phosphate => Phosphate + myo-Inositol  (cytosol)
   Genes: COBRAProtein78 [PAS_chr2-1_0178] or COBRAProtein78 [PAS_chr2-1_0178] or COBRAProtein428 [PAS_chr2-1_0424]

Genes: COBRAProtein77, COBRAProtein78, COBRAProtein79, COBRAProtein228, COBRAProtein248, COBRAProtein295, COBRAProtein296, COBRAProtein427, COBRAProtein428, COBRAProtein429, COBRAProtein481, COBRAProtein480, COBRAProtein482, COBRAProtein548

Subsystem: Inositol phosphate metabolism